Relations of Homo sapiens ENPP6 in Comparative Toxicogenomics Database, through Pathway Commons
This database curates links between chemicals and genes. Its gene-to-gene pairs are inferred by rule, often only because both genes are linked to the same chemical, so the cited papers may not show a direct effect.

ENPP6 has its expression controlled by PPARA [PMID 19710929].
ENPP6 is affected by 4,4'-sulfonyldiphenol [PMID 31601247]; N(alpha)-methyl-L-tryptophan [PMID 31054353]; O-methyleugenol [PMID 32234424]; aflatoxin B1 [PMID 30157460]; benzo[a]pyrene [PMID 32234424]; bisphenol A [PMID 31601247]; bisphenol F [PMID 31601247]; cyclosporin A [PMID 20106945]; entinostat [PMID 27188386]; fulvestrant [PMID 31601247]; paracetamol [PMID 26690555]; pirinixic acid [PMID 19710929]; silicon dioxide [PMID 23806026]; valproic acid [PMID 25979313]; zoledronic acid [PMID 24714768].